peptidylamidoglycolate lyase
Rhea reaction RHEA:20924

Enzyme classification: EC 4.3.2.5, peptidylamidoglycolate lyase
Equation: a [peptide]-C-terminal (2S)-2-hydroxyglycine = a [peptide]-C-terminal amide + glyoxylate
Left side:
- a [peptide]-C-terminal (2S)-2-hydroxyglycine: GENERIC:15321; reactive part C-terminal Xaa-(2S)-2-hydroxyglycine residue (CHEBI:142768)
Right side:
- a [peptide]-C-terminal amide: GENERIC:13485; reactive part C-terminal alpha-amino-acid amide residue (CHEBI:137001)
- glyoxylate: CHEBI:36655; formula C2HO3, charge -1; SMILES O=CC(=O)[O-]
Reaction SMILES (left to right): *NC(*)C(=O)N[C@@H](O)C(=O)[O-]>>*NC(*)C(N)=O.[H]C(=O)C(=O)[O-]
Status: approved, chemically balanced.
Gene Ontology function: GO:0004598 peptidylamidoglycolate lyase activity
Cross-references: MetaCyc PEPTIDYLAMIDOGLYCOLATE-LYASE-RXN; KEGG R03874

Enzymes curated in Swiss-Prot (10 proteins, 7 organisms):
- Bos taurus (Bovine): PAM, Peptidyl-glycine alpha-amidating monooxygenase (P10731; experimental; PMID:2059626)
- Drosophila melanogaster (Fruit fly): Pal1, Peptidyl-alpha-hydroxyglycine alpha-amidating lyase 1 (Q9V5E1; physiological direction left-to-right; experimental; PMID:15198673); Pal2, Peptidyl-alpha-hydroxyglycine alpha-amidating lyase 2 (Q9W1L5; physiological direction left-to-right; experimental; PMID:15198673)
- Homo sapiens (Human): PAM, Peptidyl-glycine alpha-amidating monooxygenase (P19021; experimental; PMID:12699694)
- Rattus norvegicus (Rat): Pam, Peptidylglycine alpha-amidating monooxygenase (P14925; experimental; PMID:10079066)
- Caenorhabditis elegans: pamn-1, Probable peptidyl-glycine alpha-amidating monooxygenase pamn-1 (P83388); pgal-1, Probable peptidyl-alpha-hydroxyglycine alpha-amidating lyase pgal-1 (P91268)
- Mus musculus (Mouse): Pam, Peptidyl-glycine alpha-amidating monooxygenase (P97467; by similarity)
- Xenopus laevis (African clawed frog): pam-a, Peptidyl-glycine alpha-amidating monooxygenase A (P08478; by similarity); pam-b, Peptidyl-glycine alpha-amidating monooxygenase B (P12890; by similarity)

Literature: PMID:15198673, PMID:2207061, PMID:9405058
